Reaction: GDP-L-fucose + Monofucosyllactoisooctaosylceramide <=> GDP + G00079
KEGG reaction R06090

Equation
GDP-L-fucose + Monofucosyllactoisooctaosylceramide <=> GDP + G00079

Pathways
* Glycosphingolipid biosynthesis - lacto and neolacto series (map00601)

Enzymes
* type 1 galactoside alpha-(1,2)-fucosyltransferase (EC 2.4.1.69)

Orthologs
* galactoside 2-L-fucosyltransferase 1/2 (FUT1_2, K00718): human FUT1, FUT2

Comment
* following after R06089
